Ligand: GDF15
Organism: Homo sapiens
Protein name: Growth/differentiation factor 15

Receptors in cell-cell communication lists:
GFRAL (GDNF family receptor alpha-like): listed by CellPhoneDB (via LIANA), CellTalkDB, ConnectomeDB2025, Guide to Pharmacology (via LIANA), ICELLNET v2, LIANA consensus, NicheNet v2, connectomeDB2020; Cytokine: TGF; secreted ligand; PMID 28846097, 28953886, 28846098, 28846099
RET (Proto-oncogene tyrosine-protein kinase receptor Ret): listed by CellTalkDB, ConnectomeDB2025, LIANA consensus, NicheNet v2; PMID 28846099
TGFBR2 (TGF-beta receptor type-2): listed by CellChatDB (via LIANA), CellChatDB v2, LIANA consensus, OmniPath ligrecextra; GDF signalling; secreted signaling; KEGG: hsa04350
ERBB2 (Receptor tyrosine-protein kinase erbB-2): listed by NicheNet v1, NicheNet v2; predicted
NLGN3 (Neuroligin-3): listed by NicheNet v1; predicted